The Sculpted Ion Conducting Beta Barrel-NanoPore (SIC-BB-NP) Family (TC 1.D.252)

Transporter Classification Database family. Class 1: Channels/Pores; subclass 1.D: Non-Ribosomally Synthesized Channels.

The Sculpted Ion Conducting Beta Barrel-NanoPore (SIC-BB-NP) Family

Transmembrane β-barrels have potential for a broad range of sensing applications. Current engineering approaches for nanopore sensors are limited to naturally occurring channels, which provide suboptimal starting points. By contrast, de novo protein design can in principle create an unlimited number of new nanopores with any desired properties. Berhanu et al. 2024 described a general approach to designing transmembrane β-barrel pores with different diameters and pore geometries. Nuclear magnetic resonance and crystallographic characterization show that the designs are stably folded with structures resembling those of the design models. The designs have distinct conductances that correlate with their pore diameters, ranging from 110 picosiemens (~0.5 nanometer pore diameter) to 430 picosiemens (~1.1 nanometer pore diameter). Our approach opens the door to the custom design of transmembrane nanopores for sensing and sequencing applications.

If the nanopore has 8 β-strands, it has an inner diameter of 16.4 Å; if 10 β-strands, it has an inner diameter of 19.4 Å; if it has 10 β-strands, it has an inner diameter of 22.8 Å; and if it has 14 β-strands, it has an inner diameter of 26.4 Å (Berhanu et al. 2024). The experimentally determined nanopore structures closely align with the computationally designed models. These and other features such as the sizes and shapes of these protein porins determine their conductivities. Whereas the shapes of globular proteins are largely determined by the packing of hydrophobic residues in a central core, the BB-NP shapes can be specified by strategic placement of glycine residues at which bending takes place to reduce strain. As previously observed for eight-stranded BB-NPs, a delicate balance between the optimization of tertiary structure energy and negative design (introduction of locally frustrated residues) to disfavor premature β-strand formation before membrane insertion was critical for the expression of the larger BB-NPs in E. coli inclusion bodies (Berhanu et al. 2024).

The monomeric BB-NP design—similar to that used by the naturally occurring nanopores used for sensing applications — can be solubilized in detergent and spontaneously inserted into a planar lipid membrane following dilution. The most stable nanopores allowed up to 2 hours of quiet recording, thanks to the use of short loops compatible with TMB folding to connect the β-strands (Berhanu et al. 2024).